Lipoprotein biosynthesis (signal peptide cleavage) in Burkholderia lata (strain ATCC 17760 / DSM 23089 / LMG 22485 / NCIMB 9086 / R18194 / 383)

Class: Protein modification

Member: Lipoprotein signal peptidase, gene lspA (Bcep18194_A5845), UniProt Q39DM7, EC 3.4.23.36
  Release of signal peptides from bacterial membrane prolipoproteins. Hydrolyzes -Xaa-Yaa-Zaa-|-(S,diacylglyceryl)Cys-, in which Xaa is hydrophobic (preferably Leu), and Yaa (Ala or Ser) and Zaa (Gly or Ala) have small, neutral side chains.
  Location: Cell inner membrane; Multi-pass membrane protein
  Function: This protein specifically catalyzes the removal of signal peptides from prolipoproteins.
  Evidence for the pathway: by sequence model
